FAM227B (Homo sapiens): relations recorded in Recon X
These relations were computed from reaction records, so a cited paper may support only one of the underlying steps.

FAM227B catalyses a step that follows the step catalysed by ALDH1A1 [PMID 448355, 487087, 12586697]; ALDH1A2 [PMID 448355, 487087, 12586697]; ALDH3A2 [PMID 448355, 487087, 12586697]; ALDH7A1 [PMID 448355, 487087, 12586697]; ALDH9A1 [PMID 448355, 487087, 12586697]; CNDP1 [PMID 448355, 487087, 4026801]; GAD1 [PMID 448355, 487087]; HACD1 [PMID 448355, 487087, 8602861, 8661012, 10395894, 10721716 and 1 more]; HACD2 [PMID 448355, 487087, 8602861, 8661012, 10395894, 10721716 and 1 more]; SLC15A3 [PMID 448355, 487087, 12905028, 16289537, 17681807]; SLC15A4 [PMID 448355, 487087, 12905028, 16289537, 17681807]; SLC25A11 [PMID 448355, 487087, 14598172]; SLC36A1 [PMID 448355, 487087, 15345686, 17123464, 18195088, 18400692]; SLC38A2 [PMID 448355, 487087, 10747860, 10930503]; SLC38A3 [PMID 448355, 487087, 10823827, 12845534, 18195088]; SLC38A4 [PMID 448355, 487087, 11342143, 11414754]; SLC38A5 [PMID 448355, 487087, 10823827, 12845534, 18195088]; SLC3A2 [PMID 448355, 487087, 11546643, 18195088]; SLC6A14 [PMID 448355, 487087, 10747860, 10930503]; SLC6A6 [PMID 448355, 487087, 1324004, 2206910, 15166008, 16956961 and 2 more]; SLC7A1 [PMID 448355, 487087, 12506130, 14770310, 17494634]; SLC7A5 [PMID 448355, 487087, 14770309, 14770310]; SLC7A6 [PMID 448355, 487087, 11546643, 14770309, 14770310, 18195088]; SLC7A7 [PMID 448355, 487087, 11546643, 18195088].
FAM227B catalyses a step that precedes the step catalysed by AACS [PMID 448355, 487087, 12623130]; ACSL1 [PMID 448355, 487087, 15292367]; ACSL3 [PMID 448355, 487087, 15292367]; ACSL4 [PMID 448355, 487087, 15292367]; AK1 [PMID 448355, 487087]; AK5 [PMID 448355, 487087, 9434148]; AK7 [PMID 448355, 487087]; ALDH1A3 [PMID 448355, 487087, 11579996, 11946484]; ALDH3A1 [PMID 448355, 487087, 11579996, 11946484]; ALDH3B1 [PMID 448355, 487087, 11579996, 11946484]; ALDH3B2 [PMID 448355, 487087, 11579996, 11946484]; AMPD1 [PMID 448355, 487087, 1400401, 2345176]; AMPD2 [PMID 448355, 487087, 1400401, 2345176]; AMPD3 [PMID 448355, 487087, 1400401, 2345176]; BAAT [PMID 448355, 487087, 11980911]; FASN [PMID 448355, 487087, 9759482, 14598172, 18406340]; GPD2 [PMID 448355, 487087, 1924964, 2009071, 2884217, 7341659 and 1 more]; LEFTY1 [PMID 438652, 448355, 487087, 6173037, 10749848, 10884298 and 1 more]; NT5C2 [PMID 448355, 487087, 11133996]; OXSM [PMID 448355, 487087, 9759482, 14598172, 18406340]; PRPS1 [PMID 448355, 487087]; PRPS2 [PMID 448355, 487087]; PYCR1 [PMID 438652, 448355, 487087, 6173037, 10749848, 10884298 and 1 more]; PYCR2 [PMID 438652, 448355, 487087, 6173037, 10749848, 10884298 and 1 more]; PYCR3 [PMID 438652, 448355, 487087, 6173037, 10749848, 10884298 and 1 more].
FAM227B catalyses a step that precedes the step catalysed by SLC27A2 [PMID 448355, 487087].
FAM227B controls consumption of L-histidine [PMID 448355, 487087]; beta-alanine [PMID 448355, 487087].
FAM227B controls production of adenosine 5'-monophosphate [PMID 448355, 487087]; carnosine [PMID 448355, 487087].